Transcription factor: TFAP2A (transcription factor AP-2 alpha)
Organism: Homo sapiens
Source: OmniPath curated transcription factor targets

Targets, with the resources that list them (298):
- MSLN: ENCODE-proximal
- RASGRP1: ENCODE-distal
- FKBP2 (FKBP prolyl isomerase 2): ENCODE-proximal
- APP: CollecTRI, DoRothEA, DoRothEA-A, ExTRI, HTRI, HTRIdb, TRRUST; PMID 17651731, 9048735
- HMSD: ENCODE-distal
- RAB3IL1: ENCODE-distal
- IFT20: ENCODE-proximal
- NR3C1: CollecTRI, DoRothEA, ExTRI, FANTOM4, NTNU.Curated, RegNetwork, TRED, TRRUST; PMID 7794935, 9015328
- CD53: ENCODE-distal
- DYNLT2B: ENCODE-proximal
- FN1: DoRothEA, PAZAR; PMID 1404598, 15608673, 1845987, 2170405, 2542772
- RHOBTB2 (Rho related BTB domain containing 2): ENCODE-proximal
- NUSAP1: ENCODE-distal
- TLR6: ENCODE-distal
- RIPOR3 (RIPOR family member 3): DoRothEA, ENCODE-distal, ReMap
- CALCB: ENCODE-distal
- ADM: CollecTRI, DoRothEA, DoRothEA-A, ExTRI, HTRI, HTRIdb, RegNetwork, SIGNOR, TRED, TRRUST; PMID 10848972, 17719138, 8388865, 9480831
- CYP11A1: CollecTRI, DoRothEA, ExTRI, RegNetwork, TRED, TRRUST; PMID 10446912, 17213386
- VPS26C (VPS26 endosomal protein sorting factor C): ENCODE-proximal
- BIRC3: ENCODE-proximal
- TEDC1: ENCODE-proximal
- DLK1: CollecTRI, ENCODE-distal, ExTRI; PMID 17549389, 23085542
- ARRDC1-AS1: ENCODE-proximal
- SPN: ENCODE-distal
- DBH: CollecTRI, DoRothEA, DoRothEA-A, ExTRI, NTNU.Curated, PAZAR, RegNetwork, TRED, TRRUST; PMID 11146001, 7616204, 9763470
- CIRBP: ENCODE-proximal
- PACSIN3: ENCODE-proximal
- OAT: CollecTRI, DoRothEA, ExTRI, RegNetwork, TRED, TRRUST; PMID 2373169, 7523372
- BTBD1 (BTB domain containing 1): ENCODE-proximal
- SLC19A1: CollecTRI, DoRothEA, ExTRI, ReMap, RegNetwork, TRED, TRRUST; PMID 12228234
- PPP1R15B: ENCODE-proximal
- SOD2: CollecTRI, DoRothEA, ExTRI, GOA, NTNU.Curated, TRRUST; PMID 11278550, 11491651, 11853549, 11912921, 15598343, 18779124, 23500038, 7702755 and 1 more
- TPK1: ENCODE-proximal
- MAPK8IP3: ENCODE-proximal
- TECR: DoRothEA, ENCODE-proximal, ReMap
- KLF12: CollecTRI, DoRothEA, ExTRI, TRRUST; PMID 10704285
- SULT1E1 (sulfotransferase family 1E member 1): CollecTRI, DoRothEA, SIGNOR, TRRUST; PMID 17187826
- LETMD1: ENCODE-proximal
- ANKMY2: ENCODE-proximal
- BCL2: CollecTRI, DoRothEA, DoRothEA-A, ENCODE-distal, ExTRI, HTRI, HTRIdb, TRRUST; PMID 12391156, 16533807, 21850486
- NR4A1: ENCODE-proximal
- GCN1: ENCODE-proximal
- C15orf62 (chromosome 15 open reading frame 62): ENCODE-proximal
- KISS1: CollecTRI, DoRothEA, ExTRI, NTNU.Curated, TRRUST; PMID 16260418
- LAMB3: ENCODE-proximal
- RHOF: ENCODE-proximal
- PYROXD2: ENCODE-proximal
- ID1: ENCODE-proximal
- CGB3: CollecTRI, DoRothEA, ExTRI, GEREDB, TRRUST; PMID 10648798, 14715707, 9182571
- ETS1: CollecTRI, DoRothEA, ExTRI, NTNU.Curated, RegNetwork, TRED, TRRUST; PMID 1945412, 8247540
- LRPPRC: ENCODE-distal
- POLD2: CollecTRI, DoRothEA, RegNetwork, TRED, TRRUST; PMID 10978529
- SSNA1: ENCODE-proximal
- CLEC17A: ENCODE-distal
- TMEM156: ENCODE-distal
- SACK1A: ENCODE-proximal
- KRT5: ARACNe-GTEx, CollecTRI, DoRothEA, RegNetwork, TRED, TRRUST; PMID 12024040
- HGF: CollecTRI, DoRothEA, ExTRI, HOCOMOCO, TRRUST; PMID 10860846
- S100A13: ENCODE-proximal
- ZNFX1: ENCODE-proximal
- SNAP91: CollecTRI, DoRothEA, RegNetwork, TRED, TRRUST; PMID 14532018
- COL5A1: DoRothEA, ENCODE-proximal, ReMap
- TNFAIP1: CollecTRI, ENCODE-proximal, ExTRI; PMID 19115315
- GPRC5A: CollecTRI, ENCODE-proximal, ExTRI, NTNU.Curated; PMID 14706456
- MIP: CollecTRI, DoRothEA, DoRothEA-A, ExTRI, ORegAnno, PAZAR, RegNetwork, TRED; PMID 12760745, 9421492
- MPG: CollecTRI, DoRothEA, ExTRI, RegNetwork, TRED, TRRUST; PMID 10563836
- RPL12 (ribosomal protein L12): ENCODE-distal
- ACHE: CollecTRI, DoRothEA, DoRothEA-A, ExTRI, PAZAR, RegNetwork, TRED, TRRUST; PMID 7559515, 8610173, 9571041
- ZC4H2: ENCODE-distal
- AGPAT2: ENCODE-proximal
- CRIP1: ENCODE-proximal
- SKP1 (S-phase kinase associated protein 1): ENCODE-distal
- RRAS2: ENCODE-distal
- APEH: ENCODE-proximal
- CTSS: ENCODE-distal
- DPP3: ENCODE-proximal
- ADRA2B: CollecTRI, DoRothEA, RegNetwork, TRED, TRRUST; PMID 15037199
- SDC4: DoRothEA, ENCODE-proximal, RegNetwork, TRED
- SPRY2 (sprouty RTK signaling antagonist 2): CollecTRI, DoRothEA, RegNetwork, TRED, TRRUST; PMID 14644509
- BLZF1: ENCODE-proximal
- KIAA0319: ENCODE-proximal
- TEAD1: DoRothEA, ENCODE-proximal, ReMap
- TBC1D16: ENCODE-distal
- HNRNPUL2: ENCODE-proximal
- LINC00482: ENCODE-proximal
- SORT1: ENCODE-distal
- GFM2: ENCODE-proximal
- ATP6V0A2: ENCODE-distal
- APH1A: ENCODE-distal
- TRIB1: ENCODE-proximal
- SPI1: ENCODE-distal
- VEGFA: CollecTRI, DoRothEA, DoRothEA-A, ExTRI, HTRI, HTRIdb, NTNU.Curated, ReMap, RegNetwork, TRED, TRRUST; PMID 11007955, 11191053, 11731421, 12570801, 14744778, 16790435, 23506169, 8466753 and 1 more
- FNBP1 (formin binding protein 1): ENCODE-distal
- ERBB3: CollecTRI, ENCODE-distal, ExTRI, GEREDB, GOA; PMID 11278550, 18358466
- NDUFV3: ENCODE-proximal
- TUBGCP2: ENCODE-distal
- MCM2: ENCODE-proximal
- FHIP2A: ENCODE-proximal
- PHLDA2: ENCODE-proximal
- ITGB1BP1: ENCODE-distal
- TAGLN2: ENCODE-proximal
- BZW2: ENCODE-proximal
- SPSB2: ENCODE-proximal
- GALNT3: CollecTRI, DoRothEA, RegNetwork, TRED, TRRUST; PMID 10626815
- STAR: ENCODE-distal
- HIP1: CollecTRI, DoRothEA, RegNetwork, TRED, TRRUST; PMID 11517213
- MCAM: CollecTRI, DoRothEA, ExTRI, NTNU.Curated, TRRUST; PMID 10938273, 20805990
- MT2A: ENCODE-proximal
- EHMT1: ENCODE-proximal
- NOP53: ENCODE-distal
- NIBAN2: ENCODE-proximal
- MAGEC2: ENCODE-distal
- CSH1: CollecTRI, DoRothEA, DoRothEA-A, HTRI, HTRIdb, TRRUST; PMID 10715552
- STOM: ENCODE-proximal
- DRD1: CollecTRI, DoRothEA, ExTRI, HOCOMOCO, PAZAR, RegNetwork, TRED; PMID 21978078, 8226883
- TNFRSF13B: ENCODE-distal
- PSCA: ENCODE-proximal
- LNPEP: CollecTRI, DoRothEA, ExTRI, GEREDB, SIGNOR, TRRUST; PMID 11517297, 11798181, 14527672, 15894523
- CXCR4: ENCODE-distal
- PLCG2: ENCODE-distal
- DCBLD2: CollecTRI, DoRothEA, TRRUST; PMID 20525283, 22468095
- SLC39A5: ENCODE-distal
- NDUFS6: ENCODE-proximal
- UBASH3A: ENCODE-distal
- ELF3: ENCODE-proximal
- PIK3R5: ENCODE-distal
- SMIM14: ENCODE-distal
- FADS1: ENCODE-proximal
- LAPTM5 (lysosomal protein transmembrane 5): ENCODE-distal
- DYNLT4: ENCODE-proximal
- SMPD1 (sphingomyelin phosphodiesterase 1): CollecTRI, DoRothEA, DoRothEA-A, HTRI, HTRIdb, RegNetwork, TRED; PMID 10224156
- LAMA5: ENCODE-proximal
- LINC00479: ENCODE-proximal
- CRABP2: CollecTRI, DoRothEA, GEREDB, RegNetwork, SIGNOR, TRED, TRRUST; PMID 17187826
- THBS1: ENCODE-distal
- SP1 (Sp1 transcription factor): CollecTRI, DoRothEA, DoRothEA-A, ExTRI, HTRI, HTRIdb, JASPAR, RegNetwork, TRED; PMID 12169688, 1634545, 18472212, 18996436, 9154804
- RPS16: ENCODE-proximal
- DDX59 (DEAD-box helicase 59): ENCODE-proximal
- CD82: CollecTRI, DoRothEA, ExTRI, TRRUST; PMID 12527206, 15580298
- ENPP2: ENCODE-distal
- KIT: CollecTRI, DoRothEA, ExTRI, RegNetwork, TRED, TRRUST; PMID 11310795, 20805990, 9687504
- COL7A1: ENCODE-proximal
- MGAT1: ENCODE-distal
- TNFSF14: ENCODE-distal
- MKNK1: ENCODE-proximal
- ZC3H10: ENCODE-proximal
- TMEM250: ENCODE-proximal
- CCNB1: CollecTRI, DoRothEA, RegNetwork, TRED, TRRUST; PMID 7739559
- PIM3: DoRothEA, ENCODE-proximal, ReMap
- HOXA3: ENCODE-distal
- IRF8: ENCODE-distal
- GUSB: CollecTRI, DoRothEA, RegNetwork, TRED, TRRUST; PMID 15526106
- CDH1: ARACNe-GTEx, CollecTRI, DoRothEA, DoRothEA-A, ExTRI, HTRI, HTRIdb, TRRUST; PMID 10523846, 12391156, 12903198, 17224907, 21377456, 9328434, 9632747
- OTUB1: ENCODE-proximal
- EBI3: ENCODE-distal
- MAGEC1: ENCODE-distal
- CRYAB: CollecTRI, DoRothEA, ExTRI, SIGNOR, TRRUST; PMID 21556774
- MGAT5B: ENCODE-proximal
- HPS6: ENCODE-proximal
- MEIOB: ENCODE-distal
- HSD17B1: CollecTRI, DoRothEA, ExTRI, RegNetwork, TRED, TRRUST; PMID 10419022, 9231796
- MMP9: CollecTRI, DoRothEA, ExTRI, TRRUST; PMID 14673159, 17224907, 9748266
- EGFR: CollecTRI, DoRothEA, ExTRI, RegNetwork, TRED, TRRUST; PMID 14522076, 16449191, 8621697
- GTF2I: ENCODE-distal
- LRRC61: ENCODE-distal
- S100B: CollecTRI, DoRothEA, DoRothEA-A, NFIRegulomeDB, PAZAR; PMID 1321139
- PTGS2: CollecTRI, DoRothEA, GEREDB, JASPAR, RegNetwork, TRED, TRRUST; PMID 16423197
- KCTD10: CollecTRI, DoRothEA, ExTRI, HTRI, HTRIdb; PMID 19115315, 19154347
- RESF1 (retroelement silencing factor 1): ENCODE-proximal
- IGFBP5: CollecTRI, DoRothEA, DoRothEA-A, ExTRI, HTRI, HTRIdb, TRRUST; PMID 15956342, 7559606
- RPL32: ENCODE-distal
- BATF: ENCODE-distal
- PCYT1B: ENCODE-distal
- ANAPC2: ENCODE-proximal
- FAS: CollecTRI, DoRothEA, ExTRI, NTNU.Curated, RegNetwork, TRED, TRRUST; PMID 11310795, 7528667
- PRKCA: CollecTRI, DoRothEA, RegNetwork, TRED, TRRUST; PMID 12269829
- SLC25A42: ENCODE-proximal
- HVCN1 (hydrogen voltage gated channel 1): ENCODE-distal
- PTPN7: ENCODE-distal
- HOXA4: CollecTRI, DoRothEA, ENCODE-distal, ExTRI, RegNetwork, TRED, TRRUST; PMID 8759021
- FLOT1: ENCODE-proximal
- F2R: CollecTRI, DoRothEA, DoRothEA-A, ExTRI, HTRI, HTRIdb, NTNU.Curated, RegNetwork, TRED, TRRUST; PMID 11310795, 12789289, 12975361, 20805990
- TLR1: ENCODE-distal
- SERPINE1: CollecTRI, DoRothEA, DoRothEA-A, HTRI, HTRIdb, RegNetwork, TRED; PMID 8342330
- DDX17: ENCODE-proximal
- NSA2: ENCODE-proximal
- HSH2D: ENCODE-distal
- FMR1: CollecTRI, DoRothEA, DoRothEA-A, ExTRI, FANTOM4, HTRI, HTRIdb; PMID 10612627, 15930016, 16886907
- CRX: CollecTRI, DoRothEA, RegNetwork, TRED, TRRUST; PMID 12408971
- ORAI1: ENCODE-proximal
- SCN8A: ENCODE-distal
- S100A6: ENCODE-proximal
- HTT: CollecTRI, DoRothEA, RegNetwork, TRED, TRRUST; PMID 11483245
- DNAJC30 (DnaJ heat shock protein family (Hsp40) member C30): ENCODE-distal
- BACE1: CollecTRI, DoRothEA, ExTRI, RegNetwork, TRED, TRRUST; PMID 14701757, 15059977
- CEP57L1: ENCODE-proximal
- MATCAP2: ENCODE-proximal
- FOXA1: ARACNe-GTEx, CollecTRI, DoRothEA, ExTRI, IntAct, NTNU.Curated, TRRUST; PMID 22577344, 24835590
- TAF7: CollecTRI, DoRothEA, DoRothEA-A, ExTRI, HTRI, HTRIdb, RegNetwork, TRED, TRRUST; PMID 11340078, 12364593
- ADGRE5: ENCODE-proximal
- CTCFL: ENCODE-distal
- VAV2: ENCODE-proximal
- PDCD6: ENCODE-proximal
- BRS3: CollecTRI, DoRothEA, ExTRI, GEREDB, NTNU.Curated, TRRUST; PMID 17355223
- STARD4: ENCODE-proximal
- ZKSCAN2: ENCODE-distal
- IL2RG: ENCODE-distal
- PTEN: CollecTRI, DoRothEA, ExTRI, TRRUST; PMID 18316341
- THEM6: ENCODE-proximal
- KDM5B: ENCODE-distal
- PHLDB2: ENCODE-proximal
- NME7: ENCODE-proximal
- STX16: ENCODE-proximal
- GPX4: CollecTRI, DoRothEA, RegNetwork, TRED, TRRUST; PMID 10428483
- ADGRE1: ENCODE-distal
- ADRA1A: CollecTRI, DoRothEA, RegNetwork, TRED, TRRUST; PMID 10520459
- FREM2: CollecTRI, DoRothEA, ENCODE-distal, IntAct; PMID 24835590
- TFAP2A: CollecTRI, DoRothEA, ExTRI, FANTOM4, NFIRegulomeDB, PAZAR, RegNetwork, TRED; PMID 10588870, 10645007, 10704285, 10966787, 11373277, 11406275, 12072434, 16520390 and 14 more
- LRRC20: ENCODE-proximal
- HEPH: ENCODE-distal
- MYO16: ENCODE-distal
- SLC4A8: ENCODE-distal
- RAD52: ENCODE-proximal
- RASAL3: ENCODE-distal
- KRT8 (keratin 8): DoRothEA, ENCODE-proximal, ReMap
- SERPINB10: ENCODE-distal
- SPDL1 (spindle apparatus coiled-coil protein 1): ENCODE-distal
- CGA: CollecTRI, DoRothEA, NTNU.Curated, RegNetwork, TRED, TRRUST; PMID 10648798, 11014230
- C3: CollecTRI, ENCODE-proximal, ExTRI, NTNU.Curated; PMID 11278660
- FBXW5: ENCODE-proximal
- P2RY2: ENCODE-proximal
- SLC25A45: ENCODE-proximal
- CFTR: CollecTRI, DoRothEA, RegNetwork, TRED, TRRUST; PMID 10652362
- PLLP: ENCODE-proximal
- ERBB2: ARACNe-GTEx, CollecTRI, DoRothEA, ExTRI, NTNU.Curated, RegNetwork, TFactS, TRED, TRRUST; PMID 10645007, 10698518, 11485026, 12942124, 15870067, 16108032, 18177484, 18218085 and 4 more
- RSRP1: ENCODE-proximal
- ZNF566: ENCODE-proximal
- PLEC: DoRothEA, ENCODE-proximal, JASPAR, ReMap
- MPC2: ENCODE-proximal
- CD55: ENCODE-proximal
- OPTN: ENCODE-distal
- CDKN1A: CollecTRI, DoRothEA, ExTRI, GEREDB, NTNU.Curated, RegNetwork, TRED, TRRUST; PMID 11420667, 12226108, 16288208, 16867219, 17875680, 18955504, 20805990, 21084835 and 2 more
- SSH3: ENCODE-proximal
- JUNB: ENCODE-proximal
- COL1A1: CollecTRI, DoRothEA, TRRUST; PMID 10775443
- PVR: CollecTRI, DoRothEA, DoRothEA-A, ExTRI, GEREDB, HTRI, HTRIdb, TRRUST; PMID 9880562
- SLC29A2: ENCODE-proximal
- DYNLT3: ENCODE-proximal
- GSDMB: ENCODE-distal
- TLR10: ENCODE-distal
- FADS3 (fatty acid desaturase 3): ENCODE-distal
- SAMSN1: ENCODE-distal
- IMPDH2: CollecTRI, DoRothEA, TRRUST; PMID 7896827
- GAST: CollecTRI, DoRothEA, RegNetwork, TRED, TRRUST; PMID 2566164
- PTGES: ENCODE-proximal
- PPP1R3C: ENCODE-proximal
- PTK6 (protein tyrosine kinase 6): ARACNe-GTEx, DoRothEA, ENCODE-proximal, ReMap
- EFNA1: DoRothEA, ENCODE-proximal, ReMap
- GPR132: ENCODE-distal
- TKFC: ENCODE-distal
- NR1H3: ENCODE-proximal
- PENK (proenkephalin): CollecTRI, DoRothEA, DoRothEA-A, NFIRegulomeDB, PAZAR, RegNetwork, TRED; PMID 1321139
- DAG1: ENCODE-proximal
- HMOX1 (heme oxygenase 1): CollecTRI, DoRothEA, ExTRI, NTNU.Curated, RegNetwork, TRED, TRRUST; PMID 8016102
- TMEM14A: ENCODE-proximal
- ALDH3B1: ENCODE-proximal
- EPHA3 (EPH receptor A3): ENCODE-distal
- FBXO4: ENCODE-proximal
- NME3: CollecTRI, DoRothEA, DoRothEA-A, HTRI, HTRIdb, RegNetwork, TRED, TRRUST; PMID 9067290
- WDR74: ENCODE-proximal
- HECW2: ENCODE-distal
- MMP2: CollecTRI, DoRothEA, DoRothEA-A, ExTRI, GEREDB, HTRI, HTRIdb, RegNetwork, TRED, TRRUST; PMID 10506168, 10589685, 11739124, 11773059, 15317818, 17666398, 18980971, 19853299 and 2 more
- LCNL1: ENCODE-proximal
- CD70: ENCODE-distal
- PLK3: ENCODE-proximal
- MCRIP2: ENCODE-proximal
- ARL14EP: ENCODE-proximal
- SLC13A3: ENCODE-distal
- ECM1 (extracellular matrix protein 1): CollecTRI, DoRothEA, ExTRI, SIGNOR, TRRUST; PMID 17187826, 24023917
- MIDN: ENCODE-proximal
- TIMP2: CollecTRI, DoRothEA, RegNetwork, TRED, TRRUST; PMID 8810321
- LY86: ENCODE-distal
- PDE4DIP: ENCODE-proximal
- CCL22 (C-C motif chemokine ligand 22): ENCODE-distal
- AVPI1: ENCODE-proximal
- L1CAM: ARACNe-GTEx, CollecTRI, DoRothEA, RegNetwork, TRED, TRRUST; PMID 12077189
- ANKRD30BL: ENCODE-proximal
- TFRC: ENCODE-proximal
- SEPTIN9: DoRothEA, ENCODE-proximal, ReMap
- PLAUR: CollecTRI, DoRothEA, DoRothEA-A, ExTRI, HTRI, HTRIdb, NTNU.Curated, PAZAR, RegNetwork, TRED, TRRUST; PMID 12817472, 17317820, 9988707
- MRPL34 (mitochondrial ribosomal protein L34): ENCODE-proximal
- GATA2: ENCODE-proximal
- ZNF335: ENCODE-proximal
- MUC4: CollecTRI, DoRothEA, ExTRI, TRRUST; PMID 11418607, 17621592
- PKM: ENCODE-proximal
- USP20: ENCODE-distal
- SERTAD3: ENCODE-proximal
- TH: CollecTRI, DoRothEA, ExTRI, RegNetwork, TFactS, TRED, TRRUST; PMID 11146001, 9751166
